Target: interleukin 1 receptor associated kinase 4
Class: enzyme
Family: Interleukin-1 receptor-associated kinase (IRAK) family
Genes: human IRAK4; mouse Irak4; rat Irak4

Ligands:
Approved drug: tepotinib (inhibitor, inhibition; pIC50 6.3; human; PMID 42010121)
BAY1830839 (inhibitor, inhibition; pIC50 8.5; human; PMID 38228402)
BIO-7488 (inhibitor, inhibition; pIC50 9.2; human; PMID 38467640)
BIO-8169 (inhibitor, inhibition; pIC50 9.7; human; PMID 38695469)
GLPG2534 (inhibitor, inhibition; pIC50 8.2; human; PMID 36791209)
GLPG2534 (inhibitor, inhibition; pIC50 8.5; mouse; PMID 36791209)
IRAK-1/4 inhibitor (inhibitor, inhibition; pIC50 6.7; human; PMID 16563752)
IRAK4 inhibitor 4b [PMID: 18474425] (inhibitor, inhibition; pIC50 7.7; human; PMID 18474425)
IRAK4 inhibitor rac-45 [PMID: 18501603] (inhibitor, inhibition; pIC50 9.0; human; PMID 18501603)
ND-2110 (inhibitor, inhibition, selective; pKi 8.1; human; PMID 25479567)
ND-2158 (inhibitor, inhibition, selective; pKi 9.0; human; PMID 25479567)
PF-06426779 (inhibitor, inhibition; pIC50 9.5; human)
Takinib (inhibitor, inhibition; pIC50 6.9; human; PMID 28820959)
compound 1 [WO2012007375] (inhibitor, inhibition; pIC50 9.0; human)
compound 7 [WO2012007375] (inhibitor, inhibition; pIC50 8.1; human)
edecesertib (inhibitor, inhibition; pIC50 9.0; human)
emavusertib (inhibitor, inhibition; pIC50 7.5; human; PMID 33335659)
nacresertib (inhibitor, inhibition, selective; pIC50 8.2; human)
odemsertib (inhibitor, inhibition; pEC50 6.7; human; PMID 37402343)
zabedosertib (inhibitor, inhibition; pIC50 8.1; human; PMID 38228402)
zabedosertib (inhibitor, inhibition; pIC50 8.0; human)
zimlovisertib (inhibitor, inhibition, selective; pIC50 9.7; human; PMID 28498658)
zomiradomide (binding; human)